DSCR8
Organism: Homo sapiens
Identifier: Q96T75
Protein name: Down syndrome critical region protein 8

Regulation collected from pathway and interaction resources:
- hsa-miR-98 targets the mRNA of DSCR8 [miRTarBase; PMID 32984052]